Caption: Analysis of DEGs involved in anthocyanin biosynthesis pathway in L. radiata. (A) Anthocyanin biosynthesis pathway and the log2 transformed FPKM values of DEGs associated with structural enzyme genes were used to draw the heatmap. The enzymes include 4-coumarateCoA ligase (4CL), phenylalanine ammonia lyase (PAL), chalcone synthase (CHS), flavone 3-hydroxylase (F3H), chalcone isomerase (CHI), flavonoid 3′-hydroxylase (F3′H), dihydroflavonol reductase (DFR), flavonol synthase (FLS), UDP-flavonoid glucosyl transferase (UFGT), anthocyanidin reductase (ANR), and leucoanthocyanidin reductase (LAR). FB, floral bud stage; FL1, partially opening flower stage; FL2, fully opened flower stage, and R, senescent flower stage. Color gradients comprise red, white, and blue, representing genes that were upregulated, not regulated, as well as downregulated, respectively. (B) The heatmap analysis of all DEGs in anthocyanin biosynthesis pathway according to the FPKM value.
Paper: Comparative Transcriptome Analysis Identifies Key Regulatory Genes Involved in Anthocyanin Metabolism During Flower Development in Lycoris radiata. Ning Wang, et al. Front Plant Sci. 2021;12:761862. PMC8715008, F4
Pathway figure: Comparative Transcriptome Analysis Identifies Key Regulatory Genes Involved in Anthocyanin Metabolism During Flower Development in Lycoris radiata
